Complex: Mdm12p/Mmm1p/Mdm10p complex
Organism: Saccharomyces cerevisiae S288C
Source: CYC2008 curated catalogue

Subunits:
MDM10
MDM12
MMM1

Method: Affinity Capture-Western
References: PMID 13679517